Pathway figure: Metabolic pathway of Ac4GlcNAz and the genetic control of Neu5Ac 1 synthesis by feedback inhibition
Paper: Bioorthogonal metabolic glycoengineering of human larynx carcinoma (HEp-2) cells targeting sialic acid. Arne Homann, et al. Beilstein J Org Chem. 2010;6:24. PMC2874417, S3

Caption: Metabolic pathway of Ac4GlcNAz and the genetic control of Neu5Ac 1 synthesis by feedback inhibition. The accumulation of Neu5Hex 3 is proposed by incubation of 3 with the target cell line as the synthesis of Neu5Ac 1 is down-regulated [,]. UDP: uridine diphosphate; GNE: UDP-N-acetylglucosamine 2-epimerase/N-acetylmannosamine kinase; ATP: adenosine triphosphate; PEP: phosphoenolpyruvate; CTP: cytidine triphosphate; PPi: pyrophosphate; DNA: deoxyribonucleic acid; mRNA: messenger ribonucleic acid.
